# ybhL regulon

Organism: Mesorhizobium sp. BNC1
Source: RegPrecise 3
Regulator type: RNA regulatory element
Size: 1 genes in 1 operons
Method: comparative genomics reconstruction; positions are relative to the first gene's start codon

Regulated operons:
Operon ybhL
  Element: ACGCATGCTGGACTC... at -77 (score 27.3)
  ybhL (Meso_3353): Integral membrane protein

Regulator family: RF00520
Regulog: ybhL - Rhizobiales
